Regulation of the Hypothalamic Thyrotropin Releasing Hormone (TRH) Neuron by Neuronal and Peripheral Inputs
Regulation of the Hypothalamic Thyrotropin Releasing Hormone (TRH) Neuron by Neuronal and Peripheral Inputs. Eduardo A. Nillni. Front Neuroendocrinol. ;31(2):134-156. PMC2849853, F5

This diagram shows the two subgroups of TRH neurons recently identified based on their signaling modalities. Leptin acts directly on TRH neurons expressing ObRB through P-STAT3 signaling, and indirectly by acting on POMC neurons expressing ObRB that in turn release α-MSH and stimulate TRH neurons expressing the MC4 receptor through P-CREB signaling. A third unidentified group of TRH neurons is proposed to be potentially present in the PVN carrying both ObRb and MC4R. The TRH neurons carrying the MC4R are mainly involved in the regulation of the HPT axis, whereas the direct pathway could be essential in the obese condition. Other neurons stimulated by the melanocortin pathway might be involved in sympathetic activity or food intake regulation. NPY may regulate TRH neurons through mechanism 1 or 2 depending upon the status of the melanocortin system.

Possible Homo sapiens genes, matched automatically to the figure's text: MC4R, NPY, AGRP, ARC
